MNXR172804: L-cysteine:1D-myo-inositol 2-amino-2-deoxy-alpha-D-glucopyranoside ligase

Reaction: GlcN-Ins (MNXM1099780) + ATP (MNXM3) + L-cysteine (MNXM738068) = diphosphate (MNXM11) + AMP (MNXM728294) + 1D-myo-inositol 2-(L-cysteinylamino)-2-deoxy-alpha-D-glucopyranoside (MNXM731586)
Not balanced or not checked.
Compounds:
- GlcN-Ins (MNXM1099780; sabiorkM:30283)
- ATP (MNXM3; chebi:30616), C10H12N5O13P3, charge -4, SMILES NC1=NC=NC2=C1N=CN2[C@@H]1O[C@H](COP(=O)([O-])OP(=O)([O-])OP(=O)([O-])[O-])[C@@H](O)[C@H]1O
- L-cysteine (MNXM738068; chebi:35235), C3H7NO2S, charge 0, SMILES [NH3+][C@@H](CS)C(=O)[O-]
- diphosphate (MNXM11; chebi:33019), HO7P2, charge -3, SMILES [H]OP(=O)([O-])OP(=O)([O-])[O-]
- AMP (MNXM728294; chebi:456215), C10H12N5O7P, charge -2, SMILES NC1=NC=NC2=C1N=CN2[C@@H]1O[C@H](COP(=O)([O-])[O-])[C@@H](O)[C@H]1O
- 1D-myo-inositol 2-(L-cysteinylamino)-2-deoxy-alpha-D-glucopyranoside (MNXM731586; chebi:58887), C15H29N2O11S, charge 1, SMILES [NH3+][C@@H](CS)C(=O)N[C@H]1[C@@H](O[C@@H]2[C@H](O)[C@H](O)[C@@H](O)[C@H](O)[C@H]2O)O[C@H](CO)[C@@H](O)[C@@H]1O
EC numbers: 6.3.1.13 (L-cysteine:1D-myo-inositol 2-amino-2-deoxy-alpha-D-glucopyranoside ligase)

The same reaction in each source database:
- SABIO-RK 15018: ATP + L-Cysteine + GlcN-Ins = H+ + Diphosphate + AMP + 1D-myo-Inositol 2-(L-cysteiniumylamino)-2-deoxy-alpha-D-glucopyranoside
